C 1305
Mus musculus, Comparative Toxicogenomics Database, MeSH C488734

Interactions in context:
- PARP1 gene mutant form results in increased susceptibility to C 1305 (PMID 15231658)
